Caption: Following activation of the “aconitine receptor”, the Gs-protein, cAMP/PKA, p38β (but not ERK, JNK or p38α) MAPK and CREB (but not NF-κB) signals are successively activated, which mediates prodynorphin expression.
Paper: Molecular signaling underlying bulleyaconitine A (BAA)-induced microglial expression of prodynorphin. Teng-Fei Li, et al. Sci Rep. 2017;7:45056. PMC5361206, F8
Pathway figure: Molecular signaling underlying bulleyaconitine A (BAA)-induced microglial expression of prodynorphin
